One subsystem of Ankrah2021 - Genome scale metabolic model of Drosophila gut microbe Acetobacter tropicalis (BioModels MODEL2002040004), a genome-scale metabolic model of Acetobacter tropicalis: 14 reactions and 2 genes.

- CDP-1,2-didodecanoylglycerol + L-Serine → CMP + H+ + phosphatidylserine (didodecanoyl, n-C12:0) in the cytoplasm. Phosphatidylserine syntase (n-C12:0) (EC 2.7.8.8), encoded by AtDm6_1372.
- H+ + phosphatidylserine (didodecanoyl, n-C12:0) → CO2 + phosphatidylethanolamine (didodecanoyl, n-C12:0) in the cytoplasm. Phosphatidylserine decarboxylase (n-C12:0) (EC 4.1.1.65), encoded by AtDm6_1371.
- CDP-1,2-ditetradecanoylglycerol + L-Serine → CMP + H+ + phosphatidylserine (ditetradecanoyl, n-C14:0) in the cytoplasm. Phosphatidylserine syntase (n-C14:0) (EC 2.7.8.8), encoded by AtDm6_1372.
- H+ + phosphatidylserine (ditetradecanoyl, n-C14:0) → CO2 + phosphatidylethanolamine (ditetradecanoyl, n-C14:0) in the cytoplasm. Phosphatidylserine decarboxylase (n-C14:0) (EC 4.1.1.65), encoded by AtDm6_1371.
- CDP-1,2-ditetradec-7-enoylglycerol + L-Serine → CMP + H+ + phosphatidylserine (ditetradec-7-enoyl, n-C14:1) in the cytoplasm. Phosphatidylserine syntase (n-C14:1) (EC 2.7.8.8), encoded by AtDm6_1372.
- H+ + phosphatidylserine (ditetradec-7-enoyl, n-C14:1) → CO2 + phosphatidylethanolamine (ditetradec-7-enoyl, n-C14:1) in the cytoplasm. Phosphatidylserine decarboxylase (n-C14:1) (EC 4.1.1.65), encoded by AtDm6_1371.
- CDP-1,2-dihexadecanoylglycerol + L-Serine → CMP + H+ + phosphatidylserine (dihexadecanoyl, n-C16:0) in the cytoplasm. Phosphatidylserine syntase (n-C16:0) (EC 2.7.8.8), encoded by AtDm6_1372.
- H+ + phosphatidylserine (dihexadecanoyl, n-C16:0) → CO2 + phosphatidylethanolamine (dihexadecanoyl, n-C16:0) in the cytoplasm. Phosphatidylserine decarboxylase (n-C16:0) (EC 4.1.1.65), encoded by AtDm6_1371.
- CDP-1,2-dihexadec-9-enoylglycerol + L-Serine → CMP + H+ + phosphatidylserine (dihexadec-9-enoyl, n-C16:1) in the cytoplasm. Phosphatidylserine syntase (n-C16:1) (EC 2.7.8.8), encoded by AtDm6_1372.
- H+ + phosphatidylserine (dihexadec-9-enoyl, n-C16:1) → CO2 + phosphatidylethanolamine (dihexadec-9enoyl, n-C16:1) in the cytoplasm. Phosphatidylserine decarboxylase (n-C16:1) (EC 4.1.1.65), encoded by AtDm6_1371.
- CDP-1,2-dioctadecanoylglycerol + L-Serine → CMP + H+ + phosphatidylserine (dioctadecanoyl, n-C18:0) in the cytoplasm. Phosphatidylserine syntase (n-C18:0) (EC 2.7.8.8), encoded by AtDm6_1372.
- H+ + phosphatidylserine (dioctadecanoyl, n-C18:0) → CO2 + phosphatidylethanolamine (dioctadecanoyl, n-C18:0) in the cytoplasm. Phosphatidylserine decarboxylase (n-C18:0) (EC 4.1.1.65), encoded by AtDm6_1371.
- CDP-1,2-dioctadec-11-enoylglycerol + L-Serine → CMP + H+ + phosphatidylserine (dioctadec-11-enoyl, n-C18:1) in the cytoplasm. Phosphatidylserine syntase (n-C18:1) (EC 2.7.8.8), encoded by AtDm6_1372.
- H+ + phosphatidylserine (dioctadec-11-enoyl, n-C18:1) → CO2 + phosphatidylethanolamine (dioctadec-11-enoyl, n-C18:1) in the cytoplasm. Phosphatidylserine decarboxylase (n-C18:1) (EC 4.1.1.65), encoded by AtDm6_1371.

Subsystem: Phosphatidylethanolamine Biosynthesis